Thermogenesis
Homo sapiens pathway, WikiPathways WP4321
Classified as: brown fat cell; electron transport chain pathway; beige adipocyte

Thermogenesis is an essential process of heat production in warm-blooded animals and some plants.

How the pathway is wired (the order is not curated; it follows the arrows of the diagram):
1. Low AMP/ATP (BMP8A, Nicotine, 3,3',5'-Triiodothyronine, Estradiol-17beta, GCG, BMP8B) inhibits Hypothalamic AMPK (PRKAG2, PRKAG3, PRKAA1, PRKAA2, PRKAB1, PRKAB2, PRKAG1) (dashed line)
2. Hypothalamic AMPK (PRKAG2, PRKAG3, PRKAA1, PRKAA2, PRKAB1, PRKAB2, PRKAG1) inhibits L-noradrenaline (dashed line)
3. L-noradrenaline binds (ADCY1, ADCY2, ADCY3, ADCY5, ADCY6, ADCY7, ADCY8, ADCY9, ADCY4, ADCY10)
4. (ADCY1, ADCY2, ADCY3, ADCY5, ADCY6, ADCY7, ADCY8, ADCY9, ADCY4, ADCY10) leads to cAMP [brown or beige adipocyte]
5. cAMP [brown or beige adipocyte] leads to (PRKACA, PRKACB, PRKACG)
6. (PRKACA, PRKACB, PRKACG) leads to PLIN1 {P} [brown or beige adipocyte]
7. (PRKACA, PRKACB, PRKACG) leads to LIPE {P} [brown or beige adipocyte]
8. (PRKACA, PRKACB, PRKACG) leads to MAP3K5 {P} [brown or beige adipocyte]
9. (PRKACA, PRKACB, PRKACG) leads to (CREB3, CREB1, CREB3L4, CREB3L2, CREB3L3, CREB3L1, CREB5)
10. (PRKACA, PRKACB, PRKACG) leads to (KDM3B, KDM3A)
11. PLIN1 {P} [brown or beige adipocyte] leads to LIPE {P} [brown or beige adipocyte] (dashed line)
12. MAP3K5 {P} [brown or beige adipocyte] leads to MAP2K3 {P} [brown or beige adipocyte]
13. MAP2K3 {P} [brown or beige adipocyte] leads to (MAPK14 {P}, MAPK11 {P}, MAPK13 {P}, MAPK12 {P})
14. (MAPK14 {P}, MAPK11 {P}, MAPK13 {P}, MAPK12 {P}) leads to ATF2 [nucleus]
15. (MAPK14 {P}, MAPK11 {P}, MAPK13 {P}, MAPK12 {P}) leads to PPARGC1A [nucleus]
16. ATF2 [nucleus] -> FGF21 [nucleus] (transcription/translation)
17. ATF2 [nucleus] -> PPARGC1A [nucleus] (transcription/translation)
18. ATF2 [nucleus] -> UCP1 [nucleus] (transcription/translation)
19. ATF2 [nucleus] -> PRDM16:ZNF516:KDM1A complex (transcription/translation)
20. FGF21 [nucleus] leads to FGF21 (dashed line)
21. FGF21 binds FGFR1
22. UCP1 [nucleus] leads to UCP1 [mitochondria] (dashed line)
23. UCP1 [mitochondria] leads to Heat [mitochondria]
24. PRDM16:ZNF516:KDM1A complex -> UCP1 [nucleus] (transcription/translation)
25. (CREB3, CREB1, CREB3L4, CREB3L2, CREB3L3, CREB3L1, CREB5) -> ARID1B:PPARG:ACTL6B:ACTB:SMARCA2:SMARCA4:SMARCB1:SMARCC1:SMARCC2:SMARCD1:SMARCD2:SMARCD3:SMARCE1:ACTG1:DPF3:DPF1:ARID1A:ACTL6A complex (transcription/translation)
26. (CREB3, CREB1, CREB3L4, CREB3L2, CREB3L3, CREB3L1, CREB5) -> PRDM16:ZNF516:KDM1A complex (transcription/translation)
27. ARID1B:PPARG:ACTL6B:ACTB:SMARCA2:SMARCA4:SMARCB1:SMARCC1:SMARCC2:SMARCD1:SMARCD2:SMARCD3:SMARCE1:ACTG1:DPF3:DPF1:ARID1A:ACTL6A complex -> UCP1 [nucleus] (transcription/translation)
28. (KDM3B, KDM3A) -- ARID1B:PPARG:ACTL6B:ACTB:SMARCA2:SMARCA4:SMARCB1:SMARCC1:SMARCC2:SMARCD1:SMARCD2:SMARCD3:SMARCE1:ACTG1:DPF3:DPF1:ARID1A:ACTL6A complex
29. Cold overfeeding leads to Hypothalamus (dashed line)
30. Hypothalamus leads to Sympathetic nervous system (dashed line)
31. Sympathetic nervous system leads to L-noradrenaline (dashed line)
32. (2-Arachidonoylglycerol, Arachidonylethanolamide, Endocannabinoids) binds CNR1
33. CNR1 inhibits (ADCY1, ADCY2, ADCY3, ADCY5, ADCY6, ADCY7, ADCY8, ADCY9, ADCY4, ADCY10)
34. (ANP, BNP) binds NPR1
35. NPR1 leads to cGMP [brown or beige adipocyte]
36. cGMP [brown or beige adipocyte] leads to (PRKG1, PRKG2)
37. (PRKG1, PRKG2) leads to PLIN1 {P} [brown or beige adipocyte]
38. (PRKG1, PRKG2) leads to LIPE {P} [brown or beige adipocyte]
39. (PRKG1, PRKG2) leads to (MAPK14 {P}, MAPK11 {P}, MAPK13 {P}, MAPK12 {P})
40. ADRB3 leads to GNAS [brown or beige adipocyte]
41. GNAS [brown or beige adipocyte] leads to (ADCY1, ADCY2, ADCY3, ADCY5, ADCY6, ADCY7, ADCY8, ADCY9, ADCY4, ADCY10)
42. (KLB, FGFR1) leads to FRS2
43. FRS2 leads to GRB2 [brown or beige adipocyte]
44. GRB2 [brown or beige adipocyte] leads to (SOS1, SOS2)
45. (SOS1, SOS2) leads to (HRAS, KRAS, NRAS)
46. (HRAS, KRAS, NRAS) leads to (RPS6KA1, RPS6KA6, RPS6KA2, RPS6KA3) (dashed line)
47. (RPS6KA1, RPS6KA6, RPS6KA2, RPS6KA3) inhibits (TSC1 {P}, TSC2 {P})
48. (TSC1 {P}, TSC2 {P}) inhibits RHEB [brown or beige adipocyte]
49. RHEB [brown or beige adipocyte] leads to mTORC1 (RPTOR, MTOR, MLST8, AKT1S1)
50. mTORC1 (RPTOR, MTOR, MLST8, AKT1S1) leads to (RPS6KB1 {P}, RPS6KB2 {P})
51. (RPS6KB1 {P}, RPS6KB2 {P}) leads to RPS6 {P} [brown or beige adipocyte]
52. RPS6 {P} [brown or beige adipocyte] -> FGF21 [nucleus] (transcription/translation)
53. RPS6 {P} [brown or beige adipocyte] -> UCP1 [nucleus] (transcription/translation)
54. TG [brown or beige adipocyte] leads to DG [brown or beige adipocyte] (catalysed by PNPLA2 [brown or beige adipocyte]; dashed line)
55. DG [brown or beige adipocyte] leads to MG [brown or beige adipocyte] (catalysed by LIPE {P} [brown or beige adipocyte]; dashed line)
56. MG [brown or beige adipocyte] leads to Glycerol [brown or beige adipocyte] (catalysed by MGLL [brown or beige adipocyte]; dashed line)
57. MG [brown or beige adipocyte] leads to Fatty acid [mitochondria] (dashed line)
58. MG [brown or beige adipocyte] leads to Fatty acid [brown or beige adipocyte] (dashed line)
59. Fatty acid [mitochondria] leads to UCP1 [mitochondria]
60. Fatty acid [brown or beige adipocyte] leads to Acyl-CoA [brown or beige adipocyte] (catalysed by (ACSL1, ACSL3, ACSL4, ACSL5, ACSL6); dashed line)
61. Acyl-CoA [brown or beige adipocyte] leads to Coenzyme A [brown or beige adipocyte] (catalysed by (CPT1A, CPT1B, CPT1C); dashed line)
62. AKT1S1 [brown or beige adipocyte] inhibits RPTOR [brown or beige adipocyte]
63. SIRT6 [nucleus] -> PPARGC1A [nucleus] (transcription/translation)
64. Coenzyme A [mitochondria] -- CPT2 [mitochondria]
65. CPT2 [mitochondria] leads to Carnitine [mitochondria] (dashed line)
66. CPT2 [mitochondria] leads to Acyl-CoA [mitochondria] (dashed line)
67. Carnitine [mitochondria] leads to Carnitine [mitochondria] (catalysed by (SLC25A20, SLC25A29); dashed line)
68. Carnitine [mitochondria] leads to Acylcarnitine [mitochondria] (catalysed by (SLC25A20, SLC25A29); dashed line)
69. Acylcarnitine [mitochondria] leads to Acylcarnitine [mitochondria] (catalysed by (SLC25A20, SLC25A29); dashed line)
70. Acylcarnitine [mitochondria] -- CPT2 [mitochondria]
71. Acyl-CoA [mitochondria] leads to Acetyl-CoA [mitochondria] (dashed line)
72. Acetyl-CoA [mitochondria] leads to [TCA cycle] [mitochondria] (dashed line)
73. [TCA cycle] [mitochondria] leads to (NADH, FADH2) (dashed line)
74. (NADH, FADH2) leads to Complexes I II III IV [mitochondria] (dashed line)
75. Complexes I II III IV [mitochondria] leads to H⁺ [brown or beige adipocyte] (dashed line)
76. H⁺ [brown or beige adipocyte] leads to H⁺ [brown or beige adipocyte] (dashed line)
77. H⁺ [brown or beige adipocyte] leads to H⁺ [mitochondria] (catalysed by UCP1 [mitochondria]; dashed line)
78. H⁺ [brown or beige adipocyte] leads to H⁺ [mitochondria] (catalysed by ATPase [mitochondria]; dashed line)
79. ADP [mitochondria] leads to ATP [mitochondria] (catalysed by ATPase [mitochondria]; dashed line)

Also drawn, without a connecting line: H⁺ [mitochondria]

Members (108): BMP8A, PRDM16, PLIN1, SLC25A20, RHEB, RPTOR, ZNF516, FGF21, KDM3B, GRB2, PPARGC1A, PRKAG2, PRKG1, RPS6KA1, CPT1A, FRS2, ARID1B, TSC1, PNPLA2, RPS6KB1, CREB3, UCP1, RPS6KA6, MGLL, ADRB3, PRKAG3, KDM1A, MAP3K5, SLC25A29, ATF2, PPARG, ACSL1, SIRT6, GNAS, HRAS, CPT2, PRKACA, RPS6KA2, ACTL6B, RPS6, RPS6KA3, GCG, ADCY1, ADCY2, ADCY3, ADCY5, ADCY6, ADCY7, ADCY8, ADCY9, ADCY4, ADCY10, CNR1, NPR1, KLB, FGFR1, SOS1, SOS2, KRAS, NRAS, TSC2, MTOR, MLST8, AKT1S1, RPS6KB2, PRKG2, LIPE, PRKACB, PRKACG, MAP2K3, MAPK14, MAPK11, MAPK13, MAPK12, CREB1, CREB3L4, CREB3L2, CREB3L3, CREB3L1, CREB5, KDM3A, ACTB, SMARCA2, SMARCA4, SMARCB1, SMARCC1, SMARCC2, SMARCD1, SMARCD2, SMARCD3, SMARCE1, ACTG1, DPF3, DPF1, ARID1A, ACTL6A, ACSL3, ACSL4, ACSL5, ACSL6, CPT1B, CPT1C, PRKAA1, PRKAA2, PRKAB1, PRKAB2, PRKAG1, BMP8B

Compounds: ADP (CHEBI:16761), 2-Arachidonoylglycerol (CHEBI:52392), Glycerol (CHEBI:17754), cAMP (CHEBI:17489), Coenzyme A (CHEBI:15346), NADH (CHEBI:16908), Carnitine (CHEBI:3424), Nicotine (CHEBI:17688), Acyl-CoA (CHEBI:17984), MG (CHEBI:35759), Arachidonylethanolamide (CHEBI:2700), Acylcarnitine (CHEBI:75659), H⁺ (CHEBI:15378), Acetyl-CoA (HMDB0001206), 3,3',5'-Triiodothyronine (CHEBI:11684), TG (CHEBI:75844), cGMP (CHEBI:16356), Estradiol-17beta (CHEBI:16469), FADH2 (CHEBI:17877), ANP (CHEBI:80233), DG (CHEBI:18035), L-noradrenaline (CHEBI:18357), Fatty acid (CHEBI:35366), BNP (CHEBI:80234), ATP (CHEBI:15422), Endocannabinoids (Wikidata Q55282178)

Linked pathways: Regulation of lipolysis in adipocyte; TCA cycle; Electron transport chain; mTOR signaling pathway; cAMP signaling pathway; MAPK signaling pathway; Oxidative phosphorylation
Diagram labels: Lipid droplet; Secreted; Nucleus; Brown or beige adipocyte